Pathway figure: Schematic view of potential targets and site of action of some biologics in IBD
Paper: Disruption of inflammatory signals by cytokine-targeted therapies for inflammatory bowel diseases. Flavio Caprioli, et al. Br J Pharmacol. 2012 Feb;165(4):820-828. PMC3312480, Figure 1
Automatic matches of the figure's words to Homo sapiens gene names (unchecked): TH, APC, SMAD7, SMAD4

Caption: Schematic view of potential targets and site of action of some biologics in IBD. Following stimulation with bacterial products/components, antigen presenting cells (APCs) produce IL-12, which facilitates the differentiation of Th1 cells. Moreover, APCs make IL-23 and IL-6, which contribute to the polarization and expansion of Th17 cells. Briakinumab and ustekinumab, two monoclonal antibodies directed against p40, a subunit shared by IL-12 and IL-23, could interfere with the activation of both Th1 and Th17 cells. Commitment of naive T cells along the Th17 cell pathway and survival of such cells could also be inhibited by tocilizumab, an antibody blocking IL-6 signalling. The biological activity of IFN-γ, a typical Th1 cytokine, can be suppressed by fontolizumab, while anti-TNF antibodies include infliximab, adalimumab and certolizumab. Th17-derived cytokines, such as IL-17A and IL-21, contribute to amplify the ongoing mucosal inflammation by stimulating epithelial cells to make chemokines, thus enhancing the recruitment of inflammatory cells to the intestinal lamina propria. TNF and IL-21 can also stimulate fibroblasts to synthesize MMPs, a family of enzymes that play a major role in the mucosal degradation and tissue damage occurring in IBD. Moreover, IL-21 enhances the production of IFN-γ by Th1 cells, thereby expanding Th1 cell responses. Attenuation of the mucosal inflammation could be obtained using IL-22, a cytokine made by both Th17 cells and Th22 cells, which targets epithelial cells and stimulates the production of defensins and mucins. In IBD, there is a defective activity of TGF-β1, a powerful anti-inflammatory cytokine, due to high Smad7. Smad7 is an inhibitor Smad that interacts with type I TGF-β receptor and prevents Smad3/3 phosphorylation, a phenomenon that is induced by activated type I TGF-β receptor following binding of TGF-β1 to type II TGF-β receptor. Inhibition of TGF-β-induced Smad2/3 phosphorylation by Smad7 prevents the interaction of Smad2/3 with Smad4 and subsequent migration of the complex to the nucleus, where Smad2/3+Smad4 inhibit the expression of many inflammatory genes. Therefore, inhibition of Smad7 with a specific antisense oligonucleotide could restore TGF-β1 activity and facilitate the resolution of the inflammatory process.
